Possible Homo sapiens genes, matched automatically to the figure's text: PTCH1, SMO, MTOR, GLI1, GLI2
Possible Mus musculus genes, matched automatically to the figure's text: Ptch1, Smo, Mtor, Gli1, Gli2

Caption: Different roles of Hh signaling in cancer. Hh signaling in cancer may function in three manners: (1) a tumor driver; (2) a tumor promoter; and (3) a treatment resistant factor. In mice, activation of Hh signaling, via mutations of PTCH1 or SMO, drives development of basal cell carcinomas, medulloblastoma, rhabdomyosarcomas and GISTs, indicating that Hh signaling is the tumor drive for these four types of cancer. In the humans, gene mutations occur frequently in these tumor types. For small cell lung cancer, activation of Hh signaling is not sufficient to drive tumor formation. However, expression of mutant SMO, SmoM2, accelerates development of SCLC derived from Rbl/p53 deletion and Smo deletion reduces the tumor development. Thus, Hh signaling is a tumor promoter for SCLC. In addition, Hh signaling is activated in chemoresistant cancer cells in prostate and ovarian cancer, and inhibition of Hh signaling can sensitize cancer cells to chemotherapy
Paper: The Hedgehog pathway: role in cell differentiation, polarity and proliferation. Yanfei Jia, et al. Arch Toxicol. ;89(2):179-191. PMC4630008, F2
Pathway figure: Different roles of Hh signaling in cancer
